Compound: 7,8-Dihydroneopterin
KEGG compound C04874
Also called: Dihydroneopterin; 2-Amino-4-hydroxy-6-(D-erythro-1,2,3-trihydroxypropyl)-7,8-dihydropteridine

Properties
Formula: C9H13N5O4
Exact mass: 255.0968
Mol weight: 255.23

Reactions
7,8-Dihydroneopterin <=> Glycolaldehyde + 6-(Hydroxymethyl)-7,8-dihydropterin (R03504, EC 4.1.2.25)
7,8-Dihydroneopterin 3'-triphosphate + 3 H2O <=> 7,8-Dihydroneopterin + 3 Orthophosphate (R04620, EC 3.1.3.1)
7,8-Dihydroneopterin + Orthophosphate <=> Dihydroneopterin phosphate + H2O (R04621, EC 3.6.1.-)
7,8-Dihydroneopterin + Acceptor <=> Neopterin + Reduced acceptor (R04622)
7,8-Dihydroneopterin + Oxygen <=> 7,8-Dihydroxanthopterin + Formate + Glycolaldehyde (R11037, EC 1.13.11.81)
7,8-Dihydroneopterin <=> 7,8-Dihydromonapterin (R11073, EC 5.1.99.8)

Pathways
Folate biosynthesis (map00790)
Metabolic pathways (map01100)
Biosynthesis of cofactors (map01240)

Modules
Tetrahydrofolate biosynthesis, GTP => THF (M00126)
Tetrahydrofolate biosynthesis, mediated by ribA and trpF, GTP => THF (M00840)

Cross-references
PubChem: 7426
ChEBI: 17001
KNApSAcK: C00007312
J-GLOBAL: J976.376G
